Reaction: 2-oxobutanoate + alanine + glycolaldehyde = pyridoxine
Not balanced or not checked.
Compounds:
- 2-oxobutanoate (MNXM159; chebi:16763), C4H5O3, charge -1, SMILES CCC(=O)C(=O)[O-]
- alanine (MNXM733981; chebi:16449), C3H7NO2, charge 0, SMILES CC(N)C(=O)O
- glycolaldehyde (MNXM734590; chebi:17071), C2H4O2, charge 0, SMILES O=CCO
- pyridoxine (MNXM419; chebi:16709), C8H11NO3, charge 0, SMILES CC1=NC=C(CO)C(CO)=C1O

The same reaction in each source database:
- KEGG: Glycolaldehyde + 2-Oxobutanoate + Alanine <=> Pyridoxine
- ModelSEED: 2-Oxobutyrate + Glycolaldehyde + Alanine = Pyridoxol

Names: R05840

Source identifiers: KEGG R05840, ModelSEED rxn11664
MetaNetX MNXR109877
